XMP biosynthesis via salvage pathway in Histophilus somni (strain 2336) (Haemophilus somnus)

Class: Purine metabolism

Sub-pathway: XMP from xanthine
Step 1 of 1: Xanthine-guanine phosphoribosyltransferase, gene gpt (HSM_1894), UniProt B0UWV5, EC 2.4.2.-, 2.4.2.22
  guanine + 5-phospho-alpha-D-ribose 1-diphosphate => GMP + diphosphate [RHEA:25424]
  xanthine + 5-phospho-alpha-D-ribose 1-diphosphate => XMP + diphosphate [RHEA:10800]
  hypoxanthine + 5-phospho-alpha-D-ribose 1-diphosphate => IMP + diphosphate [RHEA:17973]
  Cofactors: Mg(2+)
  Location: Cell inner membrane; Peripheral membrane protein
  Function: Purine salvage pathway enzyme that catalyzes the transfer of the ribosyl-5-phosphate group from 5-phospho-alpha-D-ribose 1-diphosphate (PRPP) to the N9 position of the 6-oxopurines guanine and xanthine to form the corresponding ribonucleotides GMP (guanosine 5'-monophosphate) and XMP (xanthosine 5'-monophosphate), with the release of PPi. To a lesser extent, also acts on hypoxanthine.
  Evidence for the pathway: by sequence model
